Ugt1a6a (MGI:MGI:2137698)
Organism: Mus musculus
Type: Gene Ontology causal activity model

Annotated activities:
- Ugt1a6a has glucuronosyltransferase activity [PMID 11437353]
- Ugt1a6a acts causally upstream of or within glucuronate metabolic process [PMID 11297552]
Other statements:
- Ugt1a6a (located in mitochondrial inner membrane) [PMID 12865426]